Ube2h (MGI:MGI:104632)
GO-CAM causal activity model. Organism: Mus musculus.

Annotated activities:
- Ube2h acts causally upstream of or within proteasome-mediated ubiquitin-dependent protein catabolic process (input Irs1) [PMID 23965929]
- Ube2h has ubiquitin conjugating enzyme activity [PMID 23965929]